Equation: L-isoleucine-(+)-12-hydroxy-7-isojasmonate + H2O = tuberonate + L-isoleucine
Left side:
- L-isoleucine-(+)-12-hydroxy-7-isojasmonate [N-[(+)-12-hydroxy-7-isojasmonyl]-L-isoleucinate]: CHEBI:136181; formula C18H28NO5, charge -1; SMILES CC[C@H](C)[C@H](NC(=O)C[C@H]1CCC(=O)[C@H]1C/C=C\CCO)C(=O)[O-]
- H2O [water]: CHEBI:15377; formula H2O, charge 0; SMILES O
Right side:
- tuberonate: CHEBI:136182; formula C12H17O4, charge -1; SMILES O=C([O-])C[C@H]1CCC(=O)[C@H]1C/C=C\CCO
- L-isoleucine [L-isoleucine zwitterion]: CHEBI:58045; formula C6H13NO2, charge 0; SMILES CC[C@H](C)[C@H]([NH3+])C(=O)[O-]
Reaction SMILES (left to right): CC[C@H](C)[C@H](NC(=O)C[C@H]1CCC(=O)[C@H]1C/C=C\CCO)C(=O)[O-].[H]O[H]>>O=C([O-])C[C@H]1CCC(=O)[C@H]1C/C=C\CCO.CC[C@H](C)[C@H]([NH3+])C(=O)[O-]
Status: approved, chemically balanced.
Specific form of: a jasmonyl-L-amino acid + H2O = a jasmonate + an L-alpha-amino acid (RHEA:52028)

Literature: PMID:24052260

Enzyme classification: EC 3.5.1.127, jasmonoyl-L-amino acid hydrolase
Cross-references: MetaCyc RXN-18481
Rhea entry RHEA:52036.
